Nifuroxazide (INN)
KEGG drug D07111

Properties
Formula: C12H9N3O5
Exact mass: 275.0542
Mol weight: 275.22

Efficacy
Antibacterial

Class
Antibacterial
DG01553  5-Nitrofuran antibacterial

Classification
Anatomical Therapeutic Chemical (ATC) classification > A ALIMENTARY TRACT AND METABOLISM > A07 ANTIDIARRHEALS, INTESTINAL ANTIINFLAMMATORY/ANTIINFECTIVE AGENTS > A07A INTESTINAL ANTIINFECTIVES > A07AX Other intestinal antiinfectives > A07AX03 Nifuroxazide
Drug groups > Antibacterial > DG01553  5-Nitrofuran antibacterial
Antimicrobials > Antibacterials > Bactericidal action > 5-Nitrofurans

Comment
Nitrofuran derivative
ATC code: A07AX03

Cross-references
CAS: 965-52-6
PubChem: 51091451
LigandBox: D07111
NIKKAJI: J7.199D
